# AJUBA-NR1H3-RXRG complex

Organism: Homo sapiens
Source: CORUM
Cell line: HEK293 cells; HepG2 cells
Purification: coimmunoprecipitation; chromatin immunoprecipitation assay
Reference: PMID 26389695

AJUBA enhances LXRalpha-RXRgamma heterodimer formation and plays an important role in transactivating LXRalpha target genes involved in lipid metabolism in liver cells. AJUBA is required for LXRalpha and RXRgamma binding at the endogenous target promoters and coexpression of the three genes stimulated SREBP-1C promoter activity.

Subunits (3):
- AJUBA (ajuba LIM protein): LIM domain-containing protein ajuba
- NR1H3 (nuclear receptor subfamily 1 group H member 3): Oxysterols receptor LXR-alpha
- RXRG (retinoid X receptor gamma): Retinoic acid receptor RXR-gamma

Synonyms: AJUBA-LXRalpha-NR2B3 complex
Functions: nucleus; lipid metabolic process; cellular response to hormone stimulus; positive regulation of DNA-templated transcription
